A compound

Properties
  Formula: C17H20O6
  Exact mass: 320.1260
  Mol weight: 320.34

Classification
  Phytochemical compounds > Terpenoids > Sesquiterpenoids (C15) > Pseudoguaianolide

Name of this compound: Conchosin B
KEGG compound C09373

Cross-references
  CAS: 28625-29-8
  PubChem: 11564
  KNApSAcK: C00003234
  NIKKAJI: J17.157C
